Automatic matches of the figure's words to Homo sapiens gene names (unchecked): AIP, CD4, CDA, MTOR, RHEB, TSC2, RHO, AEBP2, C2

Caption: Summary of the potential pathways about exogenous antigen 11S processing and presentation in the distal intestine. Letter P in a circle, phosphorylation; ↓, down-regulated; ↑, up-regulated; –, constant; →, through; –⊗→, not through; ···, might through. (A) GL group; (B) BH group; (C) GSH-SB group.
Paper: MHC II-PI3K/Akt/mTOR Signaling Pathway Regulates Intestinal Immune Response Induced by Soy Glycinin in Hybrid Grouper: Protective Effects of Sodium Butyrate. Bin Yin, et al. Front Immunol. 2020;11:615980. PMC7849651, F6
Pathway figure: Summary of the potential pathways about exogenous antigen 11S processing and presentation in the distal intestine
